One subsystem of Scott2024 - Genome-scale metabolic model of Clostridium luticellarii (BioModels MODEL2411260001), a genome-scale metabolic model of Clostridium luticellarii: 18 reactions and 9 genes.
The model assigns no subsystems; reactions are grouped by the KEGG pathway of their KEGG reaction, so a group may be only a fragment of its pathway.

- 3-Oxodecanoyl-[acyl-carrier protein] + H+ + NADPH <-> (R)-3-Hydroxydecanoyl-[acyl-carrier protein] + NADP+ in the cytosol. 3-oxoacyl-[acyl-carrier-protein] reductase (n-C10:0) (EC 2.3.1.86, 2.3.1.-, 2.3.1.85, 1.1.1.100), encoded by CLJU_RS20765.
- (R)-3-Hydroxydecanoyl-[acyl-carrier protein] -> H2O + Trans-Dec-2-enoyl-[acyl-carrier protein] in the cytosol. 3-hydroxyacyl-[acyl-carrier-protein] dehydratase (n-C10:0) (EC 2.3.1.85, 4.2.1.58, 4.2.1.60, 2.3.1.86, 4.2.1.61, 4.2.1.59, 2.3.1.-), encoded by CLJU_RS20750.
- 3-Oxododecanoyl-[acyl-carrier protein] + H+ + NADPH <-> (R)-3-Hydroxydodecanoyl-[acyl-carrier protein] + NADP+ in the cytosol. 3-oxoacyl-[acyl-carrier-protein] reductase (n-C12:0) (EC 2.3.1.86, 2.3.1.-, 2.3.1.85, 1.1.1.100), encoded by CLJU_RS20765.
- (R)-3-Hydroxydodecanoyl-[acyl-carrier protein] -> H2O + Trans-Dodec-2-enoyl-[acyl-carrier protein] in the cytosol. 3-hydroxyacyl-[acyl-carrier-protein] dehydratase (n-C12:0) (EC 2.3.1.85, 4.2.1.58, 4.2.1.60, 2.3.1.86, 4.2.1.61, 4.2.1.59, 2.3.1.-), encoded by CLJU_RS20750.
- 3-Oxotetradecanoyl-[acyl-carrier protein] + H+ + NADPH <-> (R)-3-Hydroxytetradecanoyl-[acyl-carrier protein] + NADP+ in the cytosol. 3-oxoacyl-[acyl-carrier-protein] reductase (n-C14:0) (EC 2.3.1.86, 2.3.1.-, 2.3.1.85, 1.1.1.100), encoded by CLJU_RS20765.
- (R)-3-Hydroxytetradecanoyl-[acyl-carrier protein] -> H2O + Trans-Tetradec-2-enoyl-[acyl-carrier protein] in the cytosol. 3-hydroxyacyl-[acyl-carrier-protein] dehydratase (n-C14:0) (EC 2.3.1.85, 2.3.1.86, 4.2.1.61, 4.2.1.59, 2.3.1.-), encoded by CLJU_RS20750.
- 3-Oxohexadecanoyl-[acyl-carrier protein] + H+ + NADPH <-> R-3-hydroxypalmitoyl-[acyl-carrier protein] + NADP+ in the cytosol. 3-oxoacyl-[acyl-carrier-protein] reductase (n-C16:0) (EC 2.3.1.86, 2.3.1.-, 2.3.1.85, 1.1.1.100), encoded by CLJU_RS20765.
- R-3-hydroxypalmitoyl-[acyl-carrier protein] -> H2O + Trans-Hexadec-2-enoyl-[acyl-carrier protein] in the cytosol. 3-hydroxyacyl-[acyl-carrier-protein] dehydratase (n-C16:0) (EC 2.3.1.85, 2.3.1.86, 4.2.1.61, 4.2.1.59, 2.3.1.-), encoded by CLJU_RS20750.
- Acetyl-CoA + ATP + Bicarbonate -> ADP + H+ + Malonyl CoA + Phosphate in the cytosol. Acetyl-CoA carboxylase (EC 6.4.1.2), encoded by CLJU_RS20735 and CLJU_RS20740 and CLJU_RS20745 and CLJU_RS20755.
- Acyl carrier protein + Malonyl CoA <-> CoA + Malonyl-[acyl-carrier protein] in the cytosol. Malonyl-CoA-ACP transacylase (EC 2.3.1.85, 2.3.1.86, 2.3.1.0, 2.3.1.39, 2.3.1.-), encoded by CLJU_RS20770.
- Acetyl-CoA + H+ + Malonyl-[acyl-carrier protein] -> Acetoacetyl-ACP + CO2 + CoA in the cytosol. Beta-ketoacyl-ACP synthase (2) (EC 2.3.1.180), encoded by CLJU_RS20780.
- Acetyl-ACP + H+ + Malonyl-[acyl-carrier protein] -> Acyl carrier protein + Acetoacetyl-ACP + CO2 in the cytosol. Beta-ketoacyl-ACP synthase (EC 2.3.1.180, 2.3.1.85, 2.3.1.86, 2.3.1.179, 2.3.1.-, 2.3.1.41), encoded by PRR85645.1.
- Acyl carrier protein + Acetyl-CoA <-> Acetyl-ACP + CoA in the cytosol. Acetyl-CoA ACP transacylase (EC 2.3.1.180, 2.3.1.85, 2.3.1.86, 2.3.1.179, 2.3.1.-, 2.3.1.38, 2.3.1.41), encoded by CLJU_RS20780.
- (R)-3-Hydroxyoctadecanoyl-[acyl-carrier protein] -> H2O + Trans-octadec-2-enoyl-[acyl-carrier protein] in the cytosol. 3-hydroxyacyl-[acyl-carrier-protein] dehydratase (n-C18:0) (EC 4.2.1.61, 4.2.1.-, 2.3.1.-), encoded by CLJU_RS20750.
- 3-Oxohexanoyl-[acyl-carrier protein] + H+ + NADPH <-> (R)-3-Hydroxyhexanoyl-[acyl-carrier protein] + NADP+ in the cytosol. 3-oxoacyl-[acyl-carrier-protein] reductase (n-C6:0) (EC 2.3.1.86, 2.3.1.-, 2.3.1.85, 1.1.1.100), encoded by CLJU_RS20765.
- (R)-3-Hydroxyhexanoyl-[acyl-carrier protein] -> H2O + Trans-Hex-2-enoyl-[acyl-carrier protein] in the cytosol. 3-hydroxyacyl-[acyl-carrier-protein] dehydratase (n-C6:0) (EC 2.3.1.85, 4.2.1.58, 2.3.1.86, 4.2.1.59, 2.3.1.-), encoded by CLJU_RS20750.
- 3-Oxooctanoyl-[acyl-carrier protein] + H+ + NADPH <-> (R)-3-Hydroxyoctanoyl-[acyl-carrier protein] + NADP+ in the cytosol. 3-oxoacyl-[acyl-carrier-protein] reductase (n-C8:0) (EC 2.3.1.86, 2.3.1.-, 2.3.1.85, 1.1.1.100), encoded by CLJU_RS20765.
- (R)-3-Hydroxyoctanoyl-[acyl-carrier protein] -> H2O + Trans-Oct-2-enoyl-[acyl-carrier protein] in the cytosol. 3-hydroxyacyl-[acyl-carrier-protein] dehydratase (n-C8:0) (EC 2.3.1.85, 4.2.1.58, 2.3.1.86, 4.2.1.61, 4.2.1.59, 2.3.1.-), encoded by CLJU_RS20750.

Subsystem: Fatty acid biosynthesis